Pathway figure: PRL-Dependent Tyrosyl Phosphorylated PAK1 and 3D Collagen IV Regulate MMP-1 and MMP-3 Production and Invasion via MAPK Pathways Schematic representation of the proposed working model
Paper: PAK1 Regulates Breast Cancer Cell Invasion through Secretion of Matrix Metalloproteinases in Response to Prolactin and Three-Dimensional Collagen IV. Leah Rider, et al. Mol Endocrinol. 2013 Jul;27(7):1048-1064. PMC3706840, F8
Automatic matches of the figure's words to Homo sapiens gene names (unchecked): JAK2, PAK1, MMP1, MMP3, MMP2

Caption: PRL-Dependent Tyrosyl Phosphorylated PAK1 and 3D Collagen IV Regulate MMP-1 and MMP-3 Production and Invasion via MAPK Pathways Schematic representation of the proposed working model. PRL activation of JAK2 leads to tyrosyl phosphorylation of PAK1 on tyrosines 153, 201, and 285, thereby increasing PAK1 activities (both the serine/threonine kinase activity and ability to create potential protein-protein interactions through these phosphorylates tyrosines) and stimulating phosphorylation of FLNa. Phosphorylated FLNa stimulates the kinase activity of PAK1 in a positive feedback. In turn, FLNa binds to β-integrin and transduces signals from surrounding matrix to inside of a cell. 3D collagen IV-induced signals, in combination with pTyr-PAK1, produce intense synergistic increases in MMP-1 and MMP-3 production via MAPK pathways. MMP-1 degrades type I collagen, which is a major component of the ECM, and MMP-3 degrades collagen IV, which is a main component of basement membrane, resulting in increased invasion of breast cancer cells in response to PRL. NFκB pathway is not shown.
